MNXR197341: PRE3A

Reaction: 2 Precorrin 3A (MNXM1367100) + 2 H(+) (MNXM1) + O2 (MNXM735438) = 2 Precorrin 3B (MNXM1367115)
Mass and charge balanced.

The same reaction in each source database:
- ModelSEED rxn11545 (PRE3A): 0.5 O2 + H+ + Precorrin 3A = Precorrin 3B
